C11orf16 (chromosome 11 open reading frame 16)
Signalling relations curated in SPIKE. Organism: Homo sapiens.

- Interacts with: EWSR1 (IP) [PMID 16713569]